# CLC-CLF-CNTFR complex

Organism: Homo sapiens
Source: CORUM
Cell line: IMR 32 cells
Purification: coimmunoprecipitation
Reference: PMID 10966616

Subunits (3):
- CLCF1 (cardiotrophin like cytokine factor 1): Cardiotrophin-like cytokine factor 1
- CNTFR (ciliary neurotrophic factor receptor): Ciliary neurotrophic factor receptor subunit alpha
- CRLF1 (cytokine receptor like factor 1): Cytokine receptor-like factor 1

Functions: cytokine-mediated signaling pathway; neuron development
Disease: Mutations in CLC or CLF1 cause a series of similar manifestations known as Sohar-Crisponi or cold-induced sweating syndrome. (PMID: 26858303)
